Relations of Homo sapiens spermidine(3+) in HumanCyc, through Pathway Commons
Pathway Commons derived these pairs by rule from the database's reactions. Any PMIDs belong to those reactions, and may not test the pair.

spermidine(3+) is used to produce N-[(E)-4-ammoniobutylidene]propane-1,3-diaminium [PMID 9188485].